MNXR198454: 8-demethyl-8-aminoriboflavin-5'-phosphate synthase

Reaction: FMN (MNXM1364147) + O2 (MNXM735438) + L-glutamate (MNXM741173) + 3 Acceptor (MNXM8975) + H2O (WATER) = 8-amino-8-demethylriboflavin 5'-phosphate (MNXM1364563) + 2-oxoglutarate (MNXM1368744) + CO2 (MNXM13) + 3 a reduced two electron carrier (MNXM36)
Not balanced or not checked.
EC numbers: 2.6.1.114 (8-demethyl-8-aminoriboflavin-5'-phosphate synthase)

The same reaction in each source database:
- ModelSEED rxn46238: H2O + O2 + L-Glutamate + FMN + 3 Acceptor = CO2 + 2-Oxoglutarate + H+ + 3 Donor-H2 + 8-amino-8-demethylriboflavin 5'-phosphate
